Reaction: malttr6p [side 1] + pyruvate [side 1] = alpha-maltotriose [side 2] + phosphoenolpyruvate [side 1]
Not balanced or not checked. Transport between compartments.
Compounds:
- malttr6p (MNXM1093346; biggM:malttr6p)
- pyruvate (MNXM23; chebi:15361), C3H3O3, charge -1, SMILES CC(=O)C(=O)[O-]
- alpha-maltotriose (MNXM1104527; chebi:27931), C18H32O16, charge 0, SMILES OC[C@H]1O[C@H](O[C@H]2[C@H](O)[C@@H](O)[C@@H](O[C@H]3[C@H](O)[C@@H](O)[C@@H](O)O[C@@H]3CO)O[C@@H]2CO)[C@H](O)[C@@H](O)[C@@H]1O
- phosphoenolpyruvate (MNXM73; chebi:58702), C3H2O6P, charge -3, SMILES C=C(OP(=O)([O-])[O-])C(=O)[O-]

The same reaction in each source database:
- BiGG: Pyruvate [cytosol] + malttr6p [cytosol] = Phosphoenolpyruvate [cytosol] + Maltotriose C18H32O16 [extracellular]

Names: Maltotriose transport via PTS

Source identifiers: BiGG MALTTRpts
MetaNetX MNXR159539
